2-(2-(4-heptylphenyl)ethyl)-6-hydroxy-benzoic acid
organism not stated, Comparative Toxicogenomics Database, MeSH C000626478

2-(2-(4-heptylphenyl)ethyl)-6-hydroxy-benzoic acid results in decreased activity of protein:
- KAT5 (PMID 26780987)
